# 2,3-dihydroxy-2,3-dihydrophenylpropionate dehydrogenase (3-phenylpropionate-dihydrodiol/cinnamic acid-dihydrodiol dehydrogenase, hcaB, UniProt P0CI31)

Organism: Escherichia coli K-12
EC: 1.3.1.87

## Function
Converts 3-phenylpropionate-dihydrodiol (PP-dihydrodiol) and cinnamic acid-dihydrodiol (CI-dihydrodiol) into 3-(2,3-dihydroxylphenyl)propanoic acid (DHPP) and 2,3-dihydroxicinnamic acid (DHCI), respectively (By similarity). Converts 3-phenylpropionate-dihydrodiol (PP-dihydrodiol) and cinnamic acid-dihydrodiol (CI-dihydrodiol) into 3-(2,3-dihydroxylphenyl)propanoic acid (DHPP) and 2,3-dihydroxicinnamic acid (DHCI), respectively (By similarity)..

## Reactions catalysed
NAD + cis-3-(3-Carboxyethenyl)-3,5-cyclohexadiene-1,2-diol => NADH + Hydrogen Ion + 2-Hydroxy-3-(4-hydroxyphenyl)propenoic acid
Cis-3-(3-carboxyethyl)-3,5-cyclohexadiene-1,2-diol + NAD => 2-Hydroxy-3-(4-hydroxyphenyl)propenoic acid + NADH + Hydrogen Ion